SMU1: innate immunity interactions
Curated in InnateDB. Organism: Homo sapiens.

- BMI1 interacts with SMU1 (physical association). coimmunoprecipitation, epithelial cell, prostate gland, PMID 24457600; affinity chromatography technology, PMID 24457600